mibolerone
Mus musculus, Comparative Toxicogenomics Database, MeSH C100075

Interactions in context:
- EGF protein promotes the reaction [mibolerone binds to AR protein] (PMID 8912815)
